Organisms with evidence: Saccharomyces cerevisiae S288C, Pimpinella anisum
Source: MetaCyc

Steps:
1. 4-coumaryl alcohol + acetyl-CoA => coumaryl acetate + coenzyme A (EC 2.3.1.224)
   enzyme: 4-coumaryl alcohol acetyltransferase [Saccharomyces cerevisiae], encoded by ATF1 (YOR377W); located in membrane
   enzyme: p-coumaryl alcohol acetyltransferase, gene not recorded
2. coumaryl acetate + NADPH => trans-anol + acetate + NADP+ (EC 1.1.1.-)
   enzyme: anol synthase [Pimpinella anisum], encoded by AIS1 (B8RCD2); inhibited by Fe2+, Cu2+, Zn2+
3. S-adenosyl-L-methionine + trans-anol => t-anethole + H+ + S-adenosyl-L-homocysteine (EC 2.1.1.279)
   enzyme: SAM:t-anol O-methyltransferase [Pimpinella anisum], encoded by AIMT1 (B8RCD3); inhibited by Cu2+, Zn2+
   enzyme: SAM: anol-O-methyltransferase, gene not recorded; activated by Mg2+, dithioerythritol; inhibited by EDTA, S-adenosyl-L-homocysteine (competitive)
   enzyme: anol O-methyltransferase, gene not recorded
4. t-anethole + oxygen + NADPH + H+ => pseudoisoeugenol + H2O + NADP+ (EC 1.14.13.-)
   no enzyme is linked to this step in the database
5. 2-methylbutanoate + pseudoisoeugenol => epoxypseudoisoeugenol-2-methylbutanoate
   no enzyme is linked to this step in the database

Genes (3): ATF1, AIS1, AIMT1

The pathway described above is: epoxypseudoisoeugenol-2-methylbutanoate biosynthesis

Identifier: PWY-5882
Synonyms: EPB biosynthesis; epoxypseudoisoeugenol-2-methylbutyrate biosynthesis
Pathway class: Phenylpropanoid Derivative Biosynthesis
Expected taxonomic range: asterids; Pimpinella
